tRNA modification GTPase MnmE (gene MNME, UniProt A7I145, HMDBP13548)

Organism: Campylobacter hominis ATCC BAA-381
EC: 3.6.-.-
Specific function: Exhibits a very high intrinsic GTPase hydrolysis rate. Involved in the addition of a carboxymethylaminomethyl (cmnm) group at the wobble position (U34) of certain tRNAs, forming tRNA-cmnm(5)s(2)U34.
Domains: MMR_HSR1 (PF01926), TrmE_N (PF10396), MnmE_helical (PF12631)

Associated metabolites:
Formyltetrahydrofolate

Gene Ontology:
Biological process: tRNA modification
Cellular component: cytoplasm
Molecular function: metal ion binding; GTPase activity; GTP binding